Kinetic measurements of one enzymatic reaction
Pseudomonas putida: (S)-mandelate dehydrogenase (EC 1.1.99.31), mdlB (P20932). Source: Role of glycine 81 in (S)-mandelate dehydrogenase from Pseudomonas putida in substrate specificity and oxidase activity (PMID 15311930).
  - forward direction; recombinant; pH 7.5, 20 °C; Km(2-Hydroxyisocaproate) 0.0043 ± 0.0002 M, kcat 0.8 ± 0.05 s^-1
  - forward direction

Reaction: Riboflavin-5-phosphate + 2-Hydroxyisocaproate <-> 4-Methyl-2-oxopentanoate + Reduced FMN (SABIO-RK)